A lipid-related gene of Arabidopsis thaliana (LIPID MAPS Proteome Database).

Function: Required for transport of secretory proteins from the Golgi complex. Catalyzes the transfer of phosphatidylinositol and phosphatidylcholine between membranes in vitro (By similarity). {ECO:0000250}.
Similarity: Belongs to the SFH family. {ECO:0000305}.
Similarity: Contains 1 CRAL-TRIO domain. {ECO:0000255 PROSITE- ProRule:PRU00056}.
Subcellular Location: Golgi apparatus membrane {ECO:0000250}; Peripheral membrane protein {ECO:0000250}. Cell membrane {ECO:0000250}; Peripheral membrane protein {ECO:0000250}.
GO function: transporter activity (IEA)
GO process: protein transport (IEA)
GO component: Golgi apparatus (IEA); plasma membrane (IDA)
Domains: CRAL-TRIO domain; CRAL/TRIO, N-terminal domain; Cellular retinaldehyde binding/alpha-tocopherol transport

Name of this entry: AT1G19650, Sec14p-like phosphatidylinositol transfer family protein (Arabidopsis thaliana).